Paper: PMC8710550
Pathway figure: cGMP signaling pathway that modulates NFKB activation in innate immune responses
